Pathway: heme O biosynthesis
Organism: Yersinia pestis bv. Antiqua (strain Antiqua)

Class: Porphyrin-containing compound metabolism

Sub-pathway: heme O from protoheme
Step 1 of 1: Protoheme IX farnesyltransferase, gene cyoE (YPA_2662), UniProt Q1C4J8, EC 2.5.1.141
  heme b + (2E,6E)-farnesyl diphosphate + H2O = Fe(II)-heme o + diphosphate [RHEA:28070]
  Location: Cell inner membrane; Multi-pass membrane protein
  Function: Converts heme B (protoheme IX) to heme O by substitution of the vinyl group on carbon 2 of heme B porphyrin ring with a hydroxyethyl farnesyl side group.
  Evidence for the pathway: by sequence model
